GALNS (HGNC:4122)
GO-CAM causal activity model. Organism: Homo sapiens.

Activities:
1. N-acetylgalactosamine-6-sulfatase activity, enabled by GALNS [direct assay: PMID 18285341]
   part of: chondroitin sulfate proteoglycan catabolic process [PMID 18285341]

Gene products: GALNS